EC 3.1.1.8: cholinesterase (BRENDA) (part 9 of 26)
Reaction: an acylcholine + H2O = choline + a carboxylate

Inhibitors (-) (continued):
- 3-[7-[ethyl-(2-methoxybenzyl)amino]heptyloxy]-xanthen-9-one; Homo sapiens [Piazzi 2007]
- 3-[7-[methyl-(2,3,4-trimethoxybenzyl)amino]-heptyloxy]xanthen-9-one; Homo sapiens [Piazzi 2007]
- 3-[7-[methyl-(2-methylbenzyl)amino]-heptyloxy]-xanthen-9-one; Homo sapiens [Piazzi 2007]
- 3-[7-[methyl-(2-nitrobenzyl)amino]heptyloxy]-xanthen-9-one; Homo sapiens [Piazzi 2007]
- 3-[8-(benzylmethylamino)octyloxy]xanthen-9-one; Homo sapiens [Piazzi 2007]
- 3-[9-(benzylmethylamino)nonyloxy]xanthen-9-one; Homo sapiens [Piazzi 2007]
- 3-[omega-(benzylmethylamino)alkoxy]xanthen-9-ones (structure-activity relationships, overview, inhibition with high selectivity toward BuChE); Homo sapiens [Piazzi 2007]
- 3-carene (50% inhibition at 2 mM); Equus caballus [Loizzo 2008]
- 3-chlorophenyl 1,2-dimethylhydrazinecarboxylate; Equus caballus [Zdrazilova 2006]
- 3-chlorophenyl 1-methylhydrazinecarboxylate; Equus caballus [Zdrazilova 2006]
- 3-chlorophenyl phenothiazine carbamate; Homo sapiens [Darvesh 2008]
- 3-hydroxy-2,2,6-trimethyl-3,4,5,6-tetrahydro-2H-pyrano[3,2c] quinoline 5-one (isolated from Skimmia laureola); Equus caballus [Loizzo 2008]
- 3-methoxy-6-methyl-9H-xanthen-9-one; Homo sapiens [Rizzo 2009]
- 3-methoxy-7-methyl-5,8,9,13b-tetrahydro-6H-isoquinolino[1,2-a]isoquinolinium iodide (micromolar non-selective inhibitor); Equus caballus [Schulze 2010]
- 3-methoxyphenyl phenothiazine carbamate; Homo sapiens [Darvesh 2008]
- 3-methyl-2-(4-methylphenyl)-4H-chromen-4-one; Homo sapiens [Rizzo 2009]
- 3-methyl-N-(4-(8,9,10,11-tetrahydro-6H-azocino-[2,1-b]quinazolin-13(7H)-ylideneamino)butyl)-N-(3-(8,9,-10,11-tetrahydro-6H-azocino[2,1-b]quinazolin-13(7H)-ylideneamino)propyl)butanamide; Equus caballus [Chen 2011]
- 3-methylphenyl phenothiazine carbamate; Homo sapiens [Darvesh 2008]
- 3-N,N-diethylaminophenyl-N'-(1-alkyl) carbamates (inhibit quickly by carbamoylation); Equus caballus [Zdrazilova 2006]
- 3-N,N-diethylaminophenyl-N'-(1-butyl) carbamate; Equus caballus [Zdrazilova 2006]
- 3-N,N-diethylaminophenyl-N'-(1-ethyl) carbamate; Equus caballus [Zdrazilova 2006]
- 3-N,N-diethylaminophenyl-N'-(1-hexyl) carbamate; Equus caballus [Zdrazilova 2006]
- 3-N,N-diethylaminophenyl-N'-(1-octyl) carbamate; Equus caballus [Zdrazilova 2006]
- 3-N,N-diethylaminophenyl-N'-(1-propyl) carbamate; Equus caballus [Zdrazilova 2006]
- 3-O-acetylhamayne; Equus caballus [Loizzo 2008]
- 3-oxo-N-[(1,2,3,4-tetrahydroacridin-9-ylamino)methyl]butanamide; Equus caballus [Liu 2017]
- 3-oxo-N-[2-(1,2,3,4-tetrahydroacridin-9-ylamino)ethyl]butanamide; Equus caballus [Liu 2017]
- 3-oxo-N-[3-(1,2,3,4-tetrahydroacridin-9-ylamino)propyl]butanamide; Equus caballus [Liu 2017]
- 3-oxo-N-[5-(1,2,3,4-tetrahydroacridin-9-ylamino)pentyl]butanamide; Equus caballus [Liu 2017]
- 3a,8-dibenzyl-1-methyl-1,2,3,3a,8,8a-hexahydropyrrolo[2,3-b]indole; Homo sapiens [Rivera-Becerril 2008]
- 3a,8-dibenzyl-5-methoxy-1-methyl-1,2,3,3a,8,8a-hexahydropyrrolo[2,3-b]indole; Homo sapiens [Rivera-Becerril 2008]
- 3a-methyl-2,3,3a,8a-tetrahydrofuro(2,3-b)(1)benzofuran-5-yl (2-methylphenyl)carbamate (50% inhibition above 0.030 mM); Homo sapiens [Luo 2005]
- 3a-methyl-2,3,3a,8a-tetrahydrofuro(2,3-b)(1)benzofuran-5-yl (4-isopropylphenyl)carbamate (50% inhibition at 27 nM); Homo sapiens [Luo 2005]
- 3a-methyl-2,3,3a,8a-tetrahydrofuro(2,3-b)(1)benzofuran-5-yl ethylcarbamate (50% inhibition at 6 nM); Homo sapiens [Luo 2005]
- 4,4'-(3-oxopentane-1,5-diyl)bis(N,N-dimethyl-N-prop-2-en-1-ylanilinium) dibromide (i.e. BW284c51, cholinesterase from large fish is more sensitive to inhibition); Parophrys vetulus [Rodriguez-Fuentes 2008]
- 4,4'-Bipyridine (competitive, reversible); Homo sapiens [Reiner 1995]
- 4,5-diethyl-5,6-dihydro[1,3]dioxolo[4,5-j]phenanthridine; Equus caballus [Loizzo 2008]
- 4-(aminocarbonyl)-1-(((2-((Z)-(hydroxyimino)methyl)pyridinium-1-yl)methoxy)methyl)pyridinium dichloride (i.e. HI-6, reversible, detailed kinetic analysis and comparison with acetylcholinesterase EC 3.1.1.7); Mus musculus [Kovarik 2006]
- 4-[(2-aminophenyl)amino]-4-oxobutanoic acid (one of the best inhibitors); Homo sapiens [Correa-Basurto 2014]
- 4-[(3-aminophenyl)amino]-4-oxobutanoic acid (weak inhibition); Homo sapiens [Correa-Basurto 2014]
- 4-[(4-[[6-(1H-indol-1-yl)hexyl]amino]piperidin-1-yl)methyl]phenol; Equus caballus [Wieckowska 2015]
- 4-[(4-[[8-(1H-indol-1-yl)octyl]amino]piperidin-1-yl)methyl]phenol; Equus caballus [Wieckowska 2015]
- 4-[4-[(diethylamino)methyl]phenoxy]-N,N-diethylbutan-1-amine; Equus caballus [Yu 2010]
- 4-[4-[(diethylamino)methyl]phenoxy]-N,N-dipropylbutan-1-amine; Equus caballus [Yu 2010]
- 4-acetyl-1,1-dimethylpiperazin-1-ium (reversible inhibitor); Berryteuthis magister, Todarodes pacificus [Rozengart 2017]
- 4-biphenyl phenothiazine carbamate; Homo sapiens [Darvesh 2008]
- 4-carbamoyl-1-(3-(3-chloro-4-[(hydroxyimino)methyl]-pyridinium-1-yl)propyl)pyridinium; Homo sapiens [Zorbaz 2018]
- 4-carbamoyl-1-(4-(3,5-dichloro-4-[(hydroxyimino)methyl]-pyridinium-1-yl)butyl)pyridinium; Homo sapiens [Zorbaz 2018]
- 4-carbamoyl-1-(4-(3,5-dichloro-4-[(hydroxyimino)methyl]-pyridinium-1-yl)propyl)pyridinium; Homo sapiens [Zorbaz 2018]
- 4-carbamoyl-1-(4-(3-chloro-4-[(hydroxyimino)methyl]-pyridinium-1-yl)butyl)pyridinium; Homo sapiens [Zorbaz 2018]
- 4-carbamoyl-1-[(2E)-4-(3,5-dichloro-4-[(hydroxyimino)methyl]-pyridinium-1-yl)but-2-en-1-yl]pyridinium; Homo sapiens [Zorbaz 2018]
- 4-carbamoyl-1-[(2E)-4-(3-chloro-4-[(hydroxyimino)methyl]-pyridinium-1-yl)but-2-en-1-yl]pyridinium; Homo sapiens [Zorbaz 2018]
- 4-chlorophenyl 1,2-dimethylhydrazinecarboxylate; Equus caballus [Zdrazilova 2006]
- 4-chlorophenyl 1-methylhydrazinecarboxylate; Equus caballus [Zdrazilova 2006]
- 4-chlorophenyl phenothiazine carbamate; Homo sapiens [Darvesh 2008]
- 4-cymene (isolated from Melaleuca atlernifolia); Equus caballus [Loizzo 2008]
- 4-ethenyl-5-ethyl-5,6-dihydro[1,3]dioxolo[4,5-j]phenanthridine; Equus caballus [Loizzo 2008]
- 4-ethenyl-5-hexyl-5,6-dihydro[1,3]dioxolo[4,5-j]phenanthridine; Equus caballus [Loizzo 2008]
- 4-ethenyl-5-methyl-5,6-dihydro[1,3]dioxolo[4,5-j]phenanthridine; Equus caballus [Loizzo 2008]
- 4-ethenyl-5-pentyl-5,6-dihydro[1,3]dioxolo[4,5-j]phenanthridine; Equus caballus [Loizzo 2008]
- 4-ethenyl-5-propyl-5,6-dihydro[1,3]dioxolo[4,5-j]phenanthridine; Equus caballus [Loizzo 2008]
- 4-ethyl-5-hexyl-5,6-dihydro[1,3]dioxolo[4,5-j]phenanthridine hydrobromide; Equus caballus [Loizzo 2008]
- 4-ethyl-5-methyl-5,6-dihydro[1,3]dioxolo[4,5-j]phenanthridine; Equus caballus [Loizzo 2008]
- 4-ethyl-5-pentyl-5,6-dihydro[1,3]dioxolo[4,5-j]phenanthridine; Equus caballus [Loizzo 2008]
- 4-ethyl-5-propyl-5,6-dihydro[1,3]dioxolo[4,5-j]phenanthridine; Equus caballus [Loizzo 2008]
- 4-ethyl-N-methyl-dihydrophenanthridine; Equus caballus [Loizzo 2008]
- 4-isopropyl benzaldehyde (30.4% inhibition at 1 mM); Equus caballus [Orhan 2008c]
- 4-methoxyphenyl phenothiazine carbamate; Homo sapiens [Darvesh 2008]
- 4-methyl-N-(4-(8,9,10,11-tetrahydro-6H-azocino-[2,1-b]quinazolin-13(7H)-ylideneamino)butyl)-N-(3-(8,9,-10,11-tetrahydro-6H-azocino[2,1-b]quinazolin-13(7H)-ylideneamino)propyl)pentanamide; Equus caballus [Chen 2011]
- 4-methylphenyl phenothiazine carbamate; Homo sapiens [Darvesh 2008]
- 4-Methylumbelliferone (80.9% inhibition at 1 mM); Equus caballus [Orhan 2008b]
- 4-t-butylphenyl phenothiazine carbamate; Homo sapiens [Darvesh 2008]
- 5'-O-Methyladenosine; Equus caballus [Jung 2010]
- 5,6-dimethoxy-9-prop-2-en-1-yl-7H,9H-pyrano[3,4,5-ij]isoquinolin-9-ol; Equus caballus [Loizzo 2008]
- 5,7,8,13-tetrahydroindolo [2',3':3,4]pyrido[2,1-b]quinazoline; Equus caballus [Loizzo 2008]
- 5,8-dihydro-6H isoquino[1,2b]quinazoline; Equus caballus [Loizzo 2008]
- 5-(1,2-dithiolan-3-yl)-N-[8-(6,7,8,9,10,11-hexahydro-13H-azocino[2,1-b]quinazolin-13-ylideneamino)-octyl]pentanamide; Mus musculus [Decker 2008]
- 5-[4-[(diethylamino)methyl]phenoxy]-N,N-diethylpentan-1-amine; Equus caballus [Yu 2010]
- 5-[4-[(diethylamino)methyl]phenoxy]-N,N-dipropylpentan-1-amine; Equus caballus [Yu 2010]
- 5-butyl-4-ethenyl-5,6-dihydro[1,3]dioxolo[4,5-j]phenanthridine; Equus caballus [Loizzo 2008]
- 5-butyl-4-ethyl-5,6-dihydro[1,3]dioxolo[4,5-j]phenanthridine; Equus caballus [Loizzo 2008]
- 5-deoxy-5-azido-1,4 3,6-dianhydro-D-glucitol (5% inhibition at 0.1 mM); Homo sapiens [Dillon 2010]
- 5-ethoxy-3,4-dihydro-2H-pyrrole; Mus musculus [Decker 2008]
- 5-hydroxy-5,6-seco-dihydrolycorine; Equus caballus [Loizzo 2008]
- 5-hydroxy-5,6-secolycorine; Equus caballus [Loizzo 2008]
- 5-methoxy-1-methyl-3a,8-bis(3-methylbut-2-en-1-yl)-1,2,3,3a,8,8a-hexahydropyrrolo[2,3-b]indole; Homo sapiens [Rivera-Becerril 2008]
- 5alpha,8alpha-epidioxy-(24S)-ethylcholesta-6,9(11),22(E)-triene-3beta-ol (isolated from Haloxylon recurvum); Equus caballus [Loizzo 2008]
- 6,7-dimethoxy-2-(3-methylphenyl)-4H-chromen-4-one; Homo sapiens [Rizzo 2009]
- 6,7-dimethoxy-3-(3-methylphenyl)-2H-chromen-2-one; Homo sapiens [Rizzo 2009]
- 6,7-dimethoxy-3-(4-methylphenyl)-2H-chromen-2-one; Homo sapiens [Rizzo 2009]
- 6,8-dibromo-2-(4-chlorophenyl)-2-methyl-2,3-dihydroquinazolin-4(1H)-one; Equus caballus [Sultana 2017]
- 6-[4-[(diethylamino)methyl]phenoxy]-N,N-diethylhexan-1-amine; Equus caballus [Yu 2010]
- 6-[4-[(diethylamino)methyl]phenoxy]-N,N-dipropylhexan-1-amine; Equus caballus [Yu 2010]
- 6-[7-(benzylmethylamino)heptyloxy]-2,3-dimethoxyxanthen-9-one; Homo sapiens [Piazzi 2007]
- 6-chloro-2,3-dihydropyrrolo[2,1-b]quinazolin-9(1H)-one; Mus musculus [Decker 2008]
- 6-chloro-2-methyl-9H-beta-carbolin-2-ium iodide; Equus caballus [Torres 2012]
- 6-formylumbelliferone (isolated from Angelica decursiva, noncompetitive inhibition); Equus caballus [Ali 2017]
- 6-hydroxycrinamine; Equus caballus [Loizzo 2008]
- 6-methoxy-1,2-dimethyl-9H-beta-carbolin-2-ium iodide; Equus caballus [Torres 2012]
- 6-methoxy-2-(3-methylphenyl)-4H-chromen-4-one; Homo sapiens [Rizzo 2009]
- 6-methoxy-2-(4-methylphenyl)-4H-chromen-4-one; Homo sapiens [Rizzo 2009]
- 6-methoxy-3-(3-methylphenyl)-2H-chromen-2-one; Homo sapiens [Rizzo 2009]
- 6-methoxy-3-(4-methylphenyl)-2H-chromen-2-one; Homo sapiens [Rizzo 2009]
- 6-O-demethylgalanthamine; Equus caballus [Loizzo 2008]
- 7(R,S)-1-benzyl-4-[(5,6-dimethoxy-1-indanon)-2-yl]methylpiperidine hydrochloride; Equus caballus [Saxena 2003]
- 7-[(diethoxyphosphoryl)oxy]-1-methylquinolinium iodide (an irreversible inhibitor); Homo sapiens [Liang 2009]
- 7-bromo-6-methyl-7H,9H-pyrano[3,4,5-ij]isoquinolin-9-one; Equus caballus [Loizzo 2008]
- 7-exo-(benzylaminocarbonyloxy)-3-oxo-2,5,9-trioxabicyclo [4.3.0] nonane (10% inhibition at 0.1 mM); Homo sapiens [Dillon 2010]
- 7-methoxy-2-(3-methylphenyl)-4H-chromen-4-one; Homo sapiens [Rizzo 2009]
- 7-methoxy-2-(4-methylphenyl)-4H-chromen-4-one; Homo sapiens [Rizzo 2009]
- 7-methoxy-3-(3-methylphenyl)-2H-chromen-2-one; Homo sapiens [Rizzo 2009]
- 7-methoxy-3-(4-methylphenyl)-2H-chromen-2-one; Homo sapiens [Rizzo 2009]
- 7-methoxy-N-nonyl-1,2,3,4-tetrahydroacridin-9-amine hydrochloride (1:1); Homo sapiens [Korabecny 2010]
- 7-methoxy-N-octyl-1,2,3,4-tetrahydroacridin-9-amine hydrochloride; Homo sapiens [Korabecny 2010]
- 7-methoxy-N-pentyl-1,2,3,4-tetrahydroacridin-9-amine hydrochloride; Homo sapiens [Korabecny 2010]
- 7-methoxy-N-propyl-1,2,3,4-tetrahydroacridin-9-amine hydrochloride; Homo sapiens [Korabecny 2010]
- 7-methyloctahydro-2H-quinolizin-1-yl (7-methyloctahydro-2H-quinolizin-1-yl)methyl butanedioate (pKi-values and comparison with inhibitory effect on human acetylcholinesterase EC 3.1.1.7 and Berrytheutis magister butyrylcholinesterase EC 3.1.1.8); Equus caballus [Rozengart 2004]
- 7-methyloctahydro-2H-quinolizin-1-yl (7-methyloctahydro-2H-quinolizin-1-yl)methyl butanedioate (pKi-values and comparison with inhibitory effect on human acetylcholinesterase EC 3.1.1.7 and horse butyrylcholinesterase EC3.1.1.8); Berryteuthis magister [Rozengart 2004]
- 7-O-galloyl-D-sedoheptulose (a mixed-type inhibitor, enzyme interacting residues, overview); Homo sapiens [Bhakta 2016]
- 7-oxo-ent-pimara-8(14),15-diene-19-oic acid; Equus caballus [Jung 2009]
- 8-[4-[(diethylamino)methyl]phenoxy]-N,N-diethyloctan-1-amine; Equus caballus [Yu 2010]
- 8-[4-[(diethylamino)methyl]phenoxy]-N,N-dipropyloctan-1-amine; Equus caballus [Yu 2010]
- 8-alpha-ethoxyprecriwelline; Equus caballus [Loizzo 2008]
- 8-benzyl-1-methyl-3a-(3-methylbut-2-enyl)-1,2,3,3a,8,8a-hexahydropyrrolo[2,3-b]indole; Homo sapiens [Rivera-Becerril 2008]
- 8-benzyl-5-methoxy-1-methyl-3a-(3-methylbut-2-enyl)-1,2,3,3a,8,8a-hexahydropyrrolo[2,3-b]indole; Homo sapiens [Rivera-Becerril 2008]
- 8-formylumbelliferone (noncompetitive inhibition); Equus caballus [Ali 2017]
- 8-methoxypsoralen (67.1% inhibition at 1 mM); Equus caballus [Orhan 2008b]
- 9,10-dimethoxy-1,2,3,12,15,16-hexadehydrogalanthan; Equus caballus [Loizzo 2008]
- 9-(2-oxo-3-pyrrolidin-1-ylpropyl)-7H-dibenzo[de,h]quinolin-7-one; Equus caballus [Loizzo 2008]
- 9-(2-oxo-4-pyrrolidin-1-ylbutyl)-7H-dibenzo[de,h]quinolin-7-one; Equus caballus [Loizzo 2008]
- 9-(2-oxo-5-pyrrolidin-1-ylpentyl)-7H-dibenzo[de,h]quinolin-7-one; Equus caballus [Loizzo 2008]
- 9-(4-[[2-(dimethylamino)ethyl]amino]-2-oxobutyl)-7H-dibenzo[de,h]quinolin-7-one; Equus caballus [Loizzo 2008]
- 9-[3-(dimethylamino)-2-oxopropyl]-7H-dibenzo[de,h]quinolin-7-one; Equus caballus [Loizzo 2008]
- 9-[4-(diethylamino)-2-oxobutyl]-7H-dibenzo[de,h]quinolin-7-one; Equus caballus [Loizzo 2008]
- 9-[4-(dimethylamino)-2-oxobutyl]-7H-dibenzo[de,h]quinolin-7-one; Equus caballus [Loizzo 2008]
- 9-[4-[(2-hydroxyethyl)amino]-2-oxobutyl]-7H-dibenzo[de,h]quinolin-7-one; Equus caballus [Loizzo 2008]
- 9-[5-(dimethylamino)-2-oxopentyl]-7H-dibenzo[de,h]quinolin-7-one; Equus caballus [Loizzo 2008]
- 9-amino-7-methoxy-1,2,3,4-tetrahydroacridine; Homo sapiens [Korabecny 2010]
- 9-O-[(2-(3-methyl)pyridinium bromide)ethyl]-berberine bromide; Equus caballus [Huang 2010]
- 9-O-[(2-pyridinium)bromide ethyl]-berberine bromide; Equus caballus [Huang 2010]
- 9-O-[(3-o xo-3-p-chlorophenylamino)propyl]-berberine bromide; Equus caballus [Huang 2010]
- 9-O-[(3-oxo-3-p-methoxyamino)propyl]-berberine bromide; Equus caballus [Huang 2010]
- 9-O-[(3-oxo-3-p-nitrophenylamino)propyl]-berberine bromide; Equus caballus [Huang 2010]
- 9-O-[(3-oxo-3-p-tolylamino)propyl]-berberine bromide; Equus caballus [Huang 2010]
- 9-O-[(3-oxo-3-phenylamino)propyl]-berberine bromide; Equus caballus [Huang 2010]
- 9-O-[(3-pyridinium bromide)propyl]-berberine bromide; Equus caballus [Huang 2010]
- 9-O-[3-(2-pyridinoxyl)butyl]-berberine bromide; Equus caballus [Huang 2010]
- 9-O-[3-(3-methyl pyridinium bromide)propyl]-berberine bromide; Equus caballus [Huang 2010]
- 9-O-[3-(4-bromo-phenoxyl)butyl]-berberine bromide; Equus caballus [Huang 2010]
- 9-O-[3-(4-bromo-phenoxyl)propyl]-berberine bromide; Equus caballus [Huang 2010]
- 9-O-[3-(4-chloro-phenoxyl) butyl]-berberine bromide; Equus caballus [Huang 2010]
- 9-O-[3-(4-chloro-phenoxyl)propyl]-berberine bromide; Equus caballus [Huang 2010]
- 9-O-[3-(4-methoxy-phenoxyl)-propyl]-berberine bromide; Equus caballus [Huang 2010]
- 9-O-[3-(4-methoxy-phenoxyl)butyl]-berberine bromide; Equus caballus [Huang 2010]
- 9-O-[3-(4-methyl-phenoxyl) propyl]-berberine bromide; Equus caballus [Huang 2010]
- 9-O-[3-(4-nitro-phenoxyl)butyl]-berberine bromide; Equus caballus [Huang 2010]
- 9-O-[3-(4-nitro-phenoxyl)propyl]-berberine bromide; Equus caballus [Huang 2010]
- 9-O-[3-(N-methyl-phenylamino)propyl]-berberine bromide; Equus caballus [Huang 2010]
- 9-O-[3-(naphthalen-2-yloxy)butyl]-berberine bromide; Equus caballus [Huang 2010]
- 9-O-[3-(naphthalen-2-yloxy)propyl]-berberine bromide; Equus caballus [Huang 2010]
- 9-O-[3-(naphthalene-2-ylthio)butyl]-berberine bromide (most potent BuChE inhibito); Equus caballus [Huang 2010]
- 9-O-[3-(naphthalene-2-ylthio)propyl]-berberine bromide; Equus caballus [Huang 2010]
- 9-O-[3-(phenylamino)propyl]-berberine bromide; Equus caballus [Huang 2010]
- abamectin (is a potent inhibitor of horse serum butyrylcholinesterase which interacts with the enzyme in a reversible, competitive manner predictively to block the mouth of the active-site gorge of the enzyme and to bind to several critical residues that normally bind/hydrolyze choline esters. Abamectin is a blend of natural avermectins B1a and B1b. Avermectins potentiate the ability of certain neurotransmitters (GABA and/or glutamate) to trigger an influx of Cl- ions carried by neurotransmitter-gated chloride channels in target organisms. Competitive versus butyrylthiocholine. Docking study, BChE-avermectin docking and interaction profiling, overview); Equus caballus [Terali 2018]
- acacetin; Equus caballus [Loizzo 2008]
- acetylthiocholine (slight substrate inhibition); Sus scrofa [Saxena 2018]
- acetylthiocholine (substrate inhibition); Lumbriculus variegatus [Chuiko 2011]
- AgNO3; Pseudomonas aeruginosa [Nagasawa 1976]
- Aldicarb; Diopatra neapolitana [Mennillo 2017]
- Aldicarb (cholinesterase from male fish is more sensitive to pesticide inhibition); Pleuronichthys verticalis [Rodriguez-Fuentes 2008]
- Aldicarb (cholinesterase from small fish is more sensitive to inhibition); Parophrys vetulus [Rodriguez-Fuentes 2008]
- alpha-pinene (23.5% inhibition at 1 mM); Equus caballus [Orhan 2008c]
- alpha-terpinen (isolated from Melaleuca atlernifolia); Equus caballus [Loizzo 2008]
- ambenonium (1 mM, 18% inhibition, 10 mM 50% inhibition); Vigna radiata var. radiata [Riov 1973]
- amberboin (a sesquiterpene lactone from extract of Volutaria abyssinica, inhibition mechanism); Homo sapiens [Elsebai 2018]
- amlodipine; Equus caballus [Zhan 2005]
- amlodipine besylate; Equus caballus [Chiou 2005]
- amlodipine besylate (reversible mixed-type inhibition); Equus caballus [Zhan 2005]
- ammonium(5-hydroxycarvacryl) trimethyl chloride piperidine carboxylate (10 mM, 74% inhibition); Solanum melongena [Fluck 1975]
- ammonium(5-hydroxycarvacryl) trimethyl chloride piperidine carboxylate (i.e. AMO-1618, growth retardant, 1 mM, 85% inhibition); Vigna radiata var. radiata [Riov 1973]
- androst-1,4-dien-3,17-dione; Equus caballus [Al-Aboudi 2008]
- androst-4-en-3,7-dione; Equus caballus [Al-Aboudi 2008]
- Anethum graveolens essential oil (90.9% inhibition); Equus caballus [Orhan 2008c]
- anthracene (reversible); Equus caballus [Järv 1982]
- AP2238; Homo sapiens [Rizzo 2009]
- apigenin; Homo sapiens [Katalinic 2010]
- asoxime; Homo sapiens [Zorbaz 2018]
- atricarpan A; Equus caballus [Loizzo 2008]
- atricarpan B; Equus caballus [Loizzo 2008]
- atricarpan C; Equus caballus [Loizzo 2008]
- atricarpan D; Equus caballus [Loizzo 2008]
- atropine (competitive); Pseudomonas aeruginosa [Nagasawa 1976]
- avermectin B1a (engagement of avermectin B1a in a hydrogen-bonding interaction with the catalytic serine); Equus caballus [Terali 2018]
- avermectin B1b; Equus caballus [Terali 2018]
- axillaridine A; Equus caballus [Loizzo 2008]
- axillarine C; Equus caballus [Loizzo 2008]
- axillarine F; Equus caballus [Loizzo 2008]
- azamethiphos; Pecten jacobaeus [Stefano 2008]
- azinphos-methyl (formation of the oxon derivative by the enzyme); Biomphalaria glabrata, Lumbriculus variegatus [Kristoff 2006]
- azinphosmethyl-oxon; Sparus aurata [Albendin 2017]
- baicalein (an alkaloid isolated from Isatis tinctoria); Equus caballus [Ahmad 2008]
- bambuterol (a selective BChE inhibitor, causing 98% inhibition of BChE); Homo sapiens [Petrov 2018]
- bambuterol (a specific and stereoselective inhibitor of butyrylcholinesterase, which is about 8000times faster inhibited than acetylcholinesterase. Leucine 295 and alanine 337 are crucial residues in BChE for high bambuterol selectivity, preferred inhibition by the R- over the S-bambuterol); Mus musculus [Bosak 2008]
- bambuterol (inhibition in the nanomolar range); Homo sapiens [Giacobini 2003]
- Benzene (reversible); Equus caballus [Järv 1982]
- Benzoylcholine (competitive); Homo sapiens [Cengiz 2002]
- benzoylthiocholine (substrate inhibition); Rattus norvegicus [Yildiz 2004]
- benzyl di-n-butyl phosphate; Equus caballus [Nakayama 2017]
- Berberine; Equus caballus, Homo sapiens [Loizzo 2008, Huang 2010, Bhakta 2016, Ali 2018, Ali 2017]
- beta-pinene (31.3% inhibition at 1 mM); Equus caballus [Orhan 2008c]
- biphenyl (reversible); Equus caballus [Järv 1982]
- biphenyl-2-yl butylcarbamate; Equus caballus [Lin 2005]
- bis-Hup A; Equus caballus [Loizzo 2008]
- bis-Hup B; Equus caballus [Loizzo 2008]
- bisnorcymserine; Equus caballus [Loizzo 2008]
- bisnorcymserine (inhibition in the nanomolar range); Homo sapiens [Giacobini 2003]
- bistacrine; Equus caballus [Sultana 2017]
- bulbocapnine (isolated from Corydalis cava); Equus caballus [Loizzo 2008]
- butyl carbamate; Homo sapiens [Darvesh 2008]
- butyl ethyl phenyl phosphate; Equus caballus [Nakayama 2017]
- Butyrylcholine (competitive to butyrylthiocholine); Homo sapiens [Darvesh 2006]
- butyrylthiocholine (competitive); Pseudomonas aeruginosa [Domenech 1991]
- butyrylthiocholine (competitive to butyrylcholine); Homo sapiens [Darvesh 2006]
- butyrylthiocholine (slight substrate inhibition); Sus scrofa [Saxena 2018]
- butyrylthiocholine (substrate inhibition); Lumbriculus variegatus [Chuiko 2011]
- butyrylthiocholine (substrate inhibition above 10 mM); Homo sapiens [Mehrani 2004]
- buxabenzacinine (isolated from Buxus hyrcana); Equus caballus [Loizzo 2008]
- buxandrine (isolated from Buxus hyrcana); Equus caballus [Loizzo 2008]
- buxidin (isolated from Buxus hyrcana); Equus caballus [Loizzo 2008]
- buxippine-K (isolated from Buxus hyrcana); Equus caballus [Loizzo 2008]
- buxoviricine (isolated from Buxus hyrcana); Equus caballus [Loizzo 2008]
- BW284c51; Oreochromis niloticus, Pseudopleuronectes yokohamae [Rodriguez-Fuentes 2004, Jung 2007]
- BW284c51 (67.4-88.4% inhibition at 0.001 mM); Palaemon serratus [Frasco 2010]

References:
[Reiner 1995] Reiner, E.; Simeon-Rudolf, V.; Skrinjaric-Spoljar, M. Catalytic properties and distribution profiles of paraoxonase and cholinesterase phenotypes in human sera (1995), Toxicol. Lett., 82/83, 447-452.
[Riov 1973] Riov, J.; Jaffe, M.J. Cholinesterases from plant tissues (1973), Plant Physiol., 51, 520-528.
[Fluck 1975] Fluck, R.A.; Jaffe, M.J. Cholinesterase from plant tissues. VI. Preliminary characterization of the enzyme from Solanum melongena L. and Zea mays L. (1975), Biochim. Biophys. Acta, 410, 130-134.
[Nagasawa 1976] Nagasawa, T.; Sugisaki, H.; Tani, Y.; Ogata, K. Purification and characterization of butyrylcholine-hydrolyzing enzyme from Pseudomonas polycolor (1976), Biochim. Biophys. Acta, 429, 817-827.
[Järv 1982] Järv, J.; Speek, M. Reversible inhibition of butyrylcholinesterase with aromatic hydrocarbons (1982), Biochim. Biophys. Acta, 706, 174-178.
[Saxena 2003] Saxena, A.; Fedorko, J.M.; Vinayaka, C.R.; Medhekar, R.; Radic, Z.; Taylor, P.; Lockridge, O.; Doctor, B.P. Aromatic amino-acid residues at the active and peripheral anionic sites control the binding of E2020 (Aricept) to cholinesterases (2003), Eur. J. Biochem., 270, 4447-4458.
[Cengiz 2002] Cengiz, D.; Cokugras, A.N.; Tezcan, E.F. A new perspective on thermal inactivation kinetics of human serum butyrylcholinesterase (2002), J. Protein Chem., 21, 145-149.
[Giacobini 2003] Giacobini, E. Cholinesterases: New roles in brain function and in Alzheimer's disease (2003), Neurochem. Res., 28, 515-522.
[Yildiz 2004] Yildiz, O.; Bodur, E.; Cokugras, A.N.; Ozer, N. Partial purification and characterization of soluble isoform of butyrylcholinesterase from rat intestine (2004), Protein J., 23, 143-151.
[Kovarik 2006] Kovarik, Z.; Ciban, N.; Radic, Z.; Simeon-Rudolf, V.; Taylor, P. Active site mutant acetylcholinesterase interactions with 2-PAM, HI-6, and DDVP (2006), Biochem. Biophys. Res. Commun., 342, 973-978.
[Zhan 2005] Zhan, C.G.; Gao, D. Catalytic mechanism and energy barriers for butyrylcholinesterase-catalyzed hydrolysis of cocaine (2005), Biophys. J., 89, 3863-3872.
[Lin 2005] Lin, G.; Lee, Y.R.; Liu, Y.C.; Wu, Y.G. Ortho effects for inhibition mechanisms of butyrylcholinesterase by o-substituted phenyl N-butyl carbamates and comparison with acetylcholinesterase, cholesterol esterase, and lipase (2005), Chem. Res. Toxicol., 18, 1124-1131.
[Rozengart 2004] Rozengart, E.V.; Basova, N.E. Elementorganic bisonium reversible inhibitors of different cholinesterases (2004), Dokl. Biochem. Biophys., 395, 99-103.
[Domenech 1991] Domenech, C.E.; Garrido, M.N.; Lisa, T.A. Pseudomonas aeruginosa cholinesterase and phosphorylcholine phosphatase: two enzymes contributing to corneal infection (1991), FEMS Microbiol. Lett., 66, 131-135.
[Chiou 2005] Chiou, S.Y.; Lai, G.W.; Tsai, Y.H.; Lee, Y.R.; Lin, L.Y.; Lin, G.L. Kinetics and mechanisms of acetylcholinesterase and butyrylcholinesterase inhibition by cardiovascular drugs and benzodiazepines (2005), J. Chin. Chem. Soc., 52, 843-848.
[Luo 2005] Luo, W.; Yu, Q.s.; Zhan, M.; Parrish, D.; Deschamps, J.R.; Kulkarni, S.S.; Holloway, H.W.; Alley, G.M.; Lahiri, D.K.; Brossi, A.; Greig, N.H. Novel anticholinesterases based on the molecular skeletons of furobenzofuran and methanobenzodioxepine (2005), J. Med. Chem., 48, 986-994.
[Rodriguez-Fuentes 2004] Rodriguez-Fuentes, G.; Gold-Bouchot, G. Characterization of cholinesterase activity from different tissues of Nile tilapia (Oreochromis niloticus) (2004), Mar. Environ. Res., 58, 505-509.
[Mehrani 2004] Mehrani, H. Simplified procedures for purification and stabilization of human plasma butyrylcholinesterase (2004), Proc. Biochem., 39, 877-882.
[Darvesh 2006] Darvesh, S.; McDonald, R.S.; Darvesh, K.V.; Mataija, D.; Mothana, S.; Cook, H.; Carneiro, K.M.; Richard, N.; Walsh, R.; Martin, E. On the active site for hydrolysis of aryl amides and choline esters by human cholinesterases (2006), Bioorg. Med. Chem., 14, 4586-4599.
[Piazzi 2007] Piazzi, L.; Belluti, F.; Bisi, A.; Gobbi, S.; Rizzo, S.; Bartolini, M.; Andrisano, V.; Recanatini, M.; Rampa, A. Cholinesterase inhibitors: SAR and enzyme inhibitory activity of 3-[omega-(benzylmethylamino)alkoxy]xanthen-9-ones (2007), Bioorg. Med. Chem., 15, 575-585.
[Jung 2007] Jung, J.H.; Addison, R.F.; Shim, W.J. Characterization of cholinesterases in marbled sole, Limanda yokohamae, and their inhibition in vitro by the fungicide iprobenfos (2007), Mar. Environ. Res., 63, 471-478.
[Stefano 2008] Stefano, B.; Ilaria, C.; Silvano, F. Cholinesterase activities in the scallop Pecten jacobaeus: characterization and effects of exposure to aquatic contaminants (2008), Sci. Total Environ., 392, 99-109.
[Kristoff 2006] Kristoff, G.; Guerrero, N.V.; de DAngelo, A.M.; Cochon, A.C. Inhibition of cholinesterase activity by azinphos-methyl in two freshwater invertebrates: Biomphalaria glabrata and Lumbriculus variegatus (2006), Toxicology, 222, 185-194.
[Zdrazilova 2006] Zdrazilova, P.; Stepankova, S.; Komersova, A.; Vranova, M.; Komers, K.; Cegan, A. Kinetics of 13 new cholinesterase inhibitors (2006), Z. Naturforsch. C, 61, 611-617.
[Bosak 2008] Bosak, A.; Gazic, I.; Vinkovic, V.; Kovarik, Z. Amino acid residues involved in stereoselective inhibition of cholinesterases with bambuterol (2008), Arch. Biochem. Biophys., 471, 72-76.
[Decker 2008] Decker, M.; Kraus, B.; Heilmann, J. Design, synthesis and pharmacological evaluation of hybrid molecules out of quinazolinimines and lipoic acid lead to highly potent and selective butyrylcholinesterase inhibitors with antioxidant properties (2008), Bioorg. Med. Chem., 16, 4252-4261.
[Rizzo 2009] Rizzo, S.; Cavalli, A.; Ceccarini, L.; Bartolini, M.; Belluti, F.; Bisi, A.; Andrisano, V.; Recanatini, M.; Rampa, A. Structure-activity relationships and binding mode in the human acetylcholinesterase active site of pseudo-irreversible inhibitors related to xanthostigmine (2009), ChemMedChem, 4, 670-679.
[Loizzo 2008] Loizzo, M.R.; Tundis, R.; Menichini, F.; Menichini, F. Natural products and their derivatives as cholinesterase inhibitors in the treatment of neurodegenerative disorders: an update (2008), Curr. Med. Chem., 15, 1209-1228.
[Rodriguez-Fuentes 2008] Rodriguez-Fuentes, G.; Armstrong, J.; Schlenk, D. Characterization of muscle cholinesterases from two demersal flatfish collected near a municipal wastewater outfall in Southern California (2008), Ecotoxicol. Environ. Saf., 69, 466-471.
[Liang 2009] Liang, D.; Blouet, J.P.; Borrega, F.; Bon, S.; Massoulie, J. Respective roles of the catalytic domains and C-terminal tail peptides in the oligomerization and secretory trafficking of human acetylcholinesterase and butyrylcholinesterase (2009), FEBS J., 276, 94-108.
[Ahmad 2008] Ahmad, I.; Fatima, I. Butyrylcholinesterase, lipoxygenase inhibiting and antifungal alkaloids from Isatis tinctoria (2008), J. Enzyme Inhib. Med. Chem., 23, 313-316.
[Al-Aboudi 2008] Al-Aboudi, A.; Odeh, H.; Khalid, A.; Naz, Q.; Choudhary, M.I. Butyrylcholinesterase inhibitory activity of testosterone and some of its metabolites (2008), J. Enzyme Inhib. Med. Chem., 24, 553-558.
[Darvesh 2008] Darvesh, S.; Darvesh, K.V.; McDonald, R.S.; Mataija, D.; Walsh, R.; Mothana, S.; Lockridge, O.; Martin, E. Carbamates with differential mechanism of inhibition toward acetylcholinesterase and butyrylcholinesterase (2008), J. Med. Chem., 51, 4200-4212.
[Rivera-Becerril 2008] Rivera-Becerril, E.; Joseph-Nathan, P.; Perez-Alvarez, V.M.; Morales-Rios, M.S. Synthesis and biological evaluation of (-)- and (+)-debromoflustramine B and its analogues as selective butyrylcholinesterase inhibitors (2008), J. Med. Chem., 51, 5271-5284.
[Orhan 2008b] Orhan, I.; Tosun, F.; Sener, B. Coumarin, anthroquinone and stilbene derivatives with anticholinesterase activity (2008), Z. Naturforsch. C, 63, 366-370.
[Orhan 2008c] Orhan, I.; Kartal, M.; Kan, Y.; Sener, B. Activity of essential oils and individual components against acetyl- and butyrylcholinesterase (2008), Z. Naturforsch. C, 63, 547-553.
[Jung 2009] Jung, H.A.; Lee, E.J.; Kim, J.S.; Kang, S.S.; Lee, J.H.; Min, B.S.; Choi, J.S. Cholinesterase and BACE1 inhibitory diterpenoids from Aralia cordata (2009), Arch. Pharm. Res., 32, 1399-1408.
[Jung 2010] Jung, H.A.; Jung, Y.J.; Hyun, S.K.; Min, B.S.; Kim, D.W.; Jung, J.H.; Choi, J.S. Selective cholinesterase inhibitory activities of a new monoterpene diglycoside and other constituents from Nelumbo nucifera stamens (2010), Biol. Pharm. Bull., 33, 267-272.
[Dillon 2010] Dillon, G.P.; Gaynor, J.M.; Khan, D.; Carolan, C.G.; Ryder, S.A.; Marquez, J.F.; Reidy, S.; Gilmer, J.F. Isosorbide-based cholinesterase inhibitors; replacement of 5-ester groups leading to increased stability (2010), Bioorg. Med. Chem., 18, 1045-1053.
[Katalinic 2010] Katalinic, M.; Rusak, G.; Domacinovic Barovic, J.; Sinko, G.; Jelic, D.; Antolovic, R.; Kovarik, Z. Structural aspects of flavonoids as inhibitors of human butyrylcholinesterase (2010), Eur. J. Med. Chem., 45, 186-192.
[Chuiko 2011] Chuiko, G.; Lapkina, L.; Podgornaya, V. Substrate-inhibitory analysis of the cholinesterase in the freshwater oligochaete Lumbriculus variegatus (O.F. Mueller, 1773; Lumbriculidae, Oligochaeta) (2011), Biochem. Syst. Ecol., 39, 169-174.
[Frasco 2010] Frasco, M.F.; Erzen, I.; Stojan, J.; Guilhermino, L. Localization and properties of cholinesterases in the common prawn (Palaemon serratus): A kinetic-histochemical study (2010), Biol. Bull., 218, 1-5.
[Schulze 2010] Schulze, M.; Siol, O.; Decker, M.; Lehmann, J. Bivalent 5,8,9,13b-tetrahydro-6H-isoquino[1,2-a]isoquinolines and -isoquinolinium salts: Novel heterocyclic templates for butyrylcholinesterase inhibitors (2010), Bioorg. Med. Chem. Lett., 20, 2946-2949.
[Yu 2010] Yu, L.; Cao, R.; Yi, W.; Yan, Q.; Chen, Z.; Ma, L.; Peng, W.; Song, H. Synthesis of 4-[(diethylamino)methyl]-phenol derivatives as novel cholinesterase inhibitors with selectivity towards butyrylcholinesterase (2010), Bioorg. Med. Chem. Lett., 20, 3254-3258.
[Korabecny 2010] Korabecny, J.; Musilek, K.; Holas, O.; Binder, J.; Zemek, F.; Marek, J.; Pohanka, M.; Opletalova, V.; Dohnal, V.; Kuca, K. Synthesis and in vitro evaluation of N-alkyl-7-methoxytacrine hydrochlorides as potential cholinesterase inhibitors in Alzheimer disease (2010), Bioorg. Med. Chem. Lett., 20, 6093-6095.
[Huang 2010] Huang, L.; Luo, Z.; He, F.; Lu, J.; Li, X. Synthesis and biological evaluation of a new series of berberine derivatives as dual inhibitors of acetylcholinesterase and butyrylcholinesterase (2010), Bioorg. Med. Chem., 18, 4475-4484.
[Chen 2011] Chen, X.; Tikhonova, I.G.; Decker, M. Probing the mid-gorge of cholinesterases with spacer-modified bivalent quinazolinimines leads to highly potent and selective butyrylcholinesterase inhibitors (2011), Bioorg. Med. Chem., 19, 1222-1235.
[Correa-Basurto 2014] Correa-Basurto, J.; Bello, M.; Rosales-Hernandez, M.C.; Hernandez-Rodriguez, M.; Nicolas-Vazquez, I.; Rojo-Dominguez, A.; Trujillo-Ferrara, J.G.; Miranda, R.; Flores-Sandoval, C.A. QSAR, docking, dynamic simulation and quantum mechanics studies to explore the recognition properties of cholinesterase binding sites (2014), Chem. Biol. Interact., 209, 1-13.
[Torres 2012] Torres, J.M.; Lira, A.F.; Silva, D.R.; Guzzo, L.M.; SantAnna, C.M.; Kuemmerle, A.E.; Rumjanek, V.M. Structural insights into cholinesterases inhibition by harmane beta-carbolinium derivatives: A kinetics-molecular modeling approach (2012), Phytochemistry, 81, 24-30.
[Saxena 2018] Saxena, A.; Belinskaya, T.; Schopfer, L.M.; Lockridge, O. Characterization of butyrylcholinesterase from porcine milk (2018), Arch. Biochem. Biophys., 652, 38-49 .
[Bhakta 2016] Bhakta, H.K.; Park, C.H.; Yokozawa, T.; Min, B.S.; Jung, H.A.; Choi, J.S. Kinetics and molecular docking studies of loganin, morroniside and 7-O-galloyl-D-sedoheptulose derived from Corni fructus as cholinesterase and beta-secretase 1 inhibitors (2016), Arch. Pharm. Res., 39, 794-805 .
[Ali 2018] Ali, M.Y.; Seong, S.H.; Jung, H.A.; Jannat, S.; Choi, J.S. Kinetics and molecular docking of dihydroxanthyletin-type coumarins from Angelica decursiva that inhibit cholinesterase and BACE1 (2018), Arch. Pharm. Res., 41, 753-764 .
[Sultana 2017] Sultana, N.; Sarfraz, M.; Tanoli, S.T.; Akram, M.S.; Sadiq, A.; Rashid, U.; Tariq, M.I. Synthesis, crystal structure determination, biological screening and docking studies of N1-substituted derivatives of 2,3-dihydroquinazolin-4(1H)-one as inhibitors of cholinesterases (2017), Bioorg. Chem., 72, 256-267 .
[Wieckowska 2015] Wieckowska, A.; Wieckowski, K.; Bajda, M.; Brus, B.; Salat, K.; Czerwinska, P.; Gobec, S.; Filipek, B.; Malawska, B. Synthesis of new N-benzylpiperidine derivatives as cholinesterase inhibitors with beta-amyloid anti-aggregation properties and beneficial effects on memory in vivo (2015), Bioorg. Med. Chem., 23, 2445-2457 .
[Liu 2017] Liu, Z.; Fang, L.; Zhang, H.; Gou, S.; Chen, L. Design, synthesis and biological evaluation of multifunctional tacrine-curcumin hybrids as new cholinesterase inhibitors with metal ions-chelating and neuroprotective property (2017), Bioorg. Med. Chem., 25, 2387-2398 .
[Nakayama 2017] Nakayama, K.; Schwans, J.P.; Sorin, E.J.; Tran, T.; Gonzalez, J.; Arteaga, E.; McCoy, S.; Alvarado, W. Synthesis, biochemical evaluation, and molecular modeling studies of aryl and arylalkyl di-n-butyl phosphates, effective butyrylcholinesterase inhibitors (2017), Bioorg. Med. Chem., 25, 3171-3181 .
[Mennillo 2017] Mennillo, E.; Casu, V.; Tardelli, F.; De Marchi, L.; Freitas, R.; Pretti, C. Suitability of cholinesterase of polychaete Diopatra neapolitana as biomarker of exposure to pesticides In vitro characterization (2017), Comp. Biochem. Physiol. C, 191, 152-159 .
[Albendin 2017] Albendin, G.; Arellano, J.M.; Manuel-Vez, M.P.; Sarasquete, C.; Arufe, M.I. Characterization and in vitro sensitivity of cholinesterases of gilthead seabream (Sparus aurata) to organophosphate pesticides (2017), Fish Physiol. Biochem., 43, 455-464 .
[Terali 2018] Terali, K.; Dalmizrak, O.; Hoti, Q.; Ozer, N. Evaluation of the inhibitory effect of abamectin on mammalian butyrylcholinesterase enzyme kinetic and molecular docking studies (2018), J. Environ. Sci. Health B, 8, 1-6 .
[Rozengart 2017] Rozengart, E.; Yagodina, O.; Basova, N.; Saakov, V. Substrate-inhibitor specificity of cholinesterase and monoamine oxydase from optic ganglia of the pacific squid Todarodes pacificus and commander squid Berryteuthis magister (2017), J. Evol. Biochem. Physiol., 53, 111-122 .
[Zorbaz 2018] Zorbaz, T.; Malinak, D.; Marakovic, N.; Macek Hrvat, N.; Zandona, A.; Novotny, M.; Skarka, A.; Andrys, R.; Benkova, M.; Soukup, O.; Katalinic, M.; Kuca, K.; Kovarik, Z.; Musilek, K. Pyridinium oximes with ortho-positioned chlorine moiety exhibit improved physicochemical properties and efficient reactivation of human acetylcholinesterase inhibited by several nerve agents (2018), J. Med. Chem., 61, 10753-10766 .
[Ali 2017] Ali, M.Y.; Seong, S.H.; Reddy, M.R.; Seo, S.Y.; Choi, J.S.; Jung, H.A. Kinetics and molecular docking studies of 6-formyl umbelliferone isolated from Angelica decursiva as an inhibitor of cholinesterase and BACE1 (2017), Molecules, 22, 1604-1616 .
[Elsebai 2018] Elsebai, M.; Ghabbour, H.; Marzouk, A.; Salmas, R.; Orhan, I.; Senol, F. Amberboin and lipidiol X-ray crystalographic data, absolute configuration and inhibition of cholinesterase (2018), Phytochem. Lett., 27, 44-48 .
[Petrov 2018] Petrov, K.A.; Kharlamova, A.D.; Lenina, O.A.; Nurtdinov, A.R.; Sitdykova, M.E.; Ilyin, V.I.; Zueva, I.V.; Nikolsky, E.E. Specific inhibition of acetylcholinesterase as an approach to decrease muscarinic side effects during myasthenia gravis treatment (2018), Sci. Rep., 8, 304 .